Inducible nitric oxide synthase (iNOS) in muscle wasting syndrome, sarcopenia, and cachexia
Inducible nitric oxide synthase (iNOS) in muscle wasting syndrome, sarcopenia, and cachexia. Derek T. Hall, et al. Aging (Albany NY). 2011 Aug;3(8):702-715. PMC3184974, F3

TNFα, a key proinflammatory cytokine in the induction of muscle wasting, binds to its receptor, activating a signaling pathway that culminates in the activation of NF-κB. NF-κB then enhances the transcription of the iNOS transcript, which is subsequently bound by HuR at an ARE in the 3'-UTR and stabilized. This results in a dramatic increase in iNOS mRNA levels, resulting in enhanced translation of the iNOS protein. iNOS converts L-arginine into citrulline, releasing NO in the process. Several NO-dependent pathways may be responsible for the induction of muscle wasting. First, NO diffuses out of the cell where it combines with superoxide (O2-) to form peroxynitrite (ONOO-). Peroxynitrite then diffuses back into the cell, selectively inhibiting MyoD, an important myogenic transcription factor, at the post-transcriptional level. Loss of MyoD leads to a reduction in MyHC expression, compromising the integrity of the myofibrillar protein complex. Second, NO-production leads to the oxidative modification of Jun-D, which, together with myogenin, regulates several key skeletal muscle-specific proteins, like CKM. Finally, NO-production may inhibit protein synthesis by inhibiting mTOR signaling and by increasing eIF2α and eEF2 phosphorylation, though the mechanism by which this occurs is uncertain. It is also unclear whether NO causes these last two effects directly, or through the formation of peroxynitrite.

Automatic matches of the figure's words to Homo sapiens gene names (unchecked): NFKB1, ELAVL1, JUND, MYOD1
